Pathway figure: MicroRNAs (miRs) that regulate the apoptotic signaling pathways
Paper: The role of microRNAs in cell death pathways. Ji Hoon Jang, et al. Yeungnam Univ J Med. 2021 Apr;38(2):107-117. PMC8016624, F1
Text mining of the figure suggests these Homo sapiens genes: FADD, BID, MIR708, DIABLO, XIAP, MIR148A, MIR608, MIR204, APAF1
Text mining of the figure suggests these Mus musculus genes: Fasl, Fas, fa, Fadd, Bid, Mir708, Diablo, Bel, Xiap, Mir148a, Mir204, Apaf1

Caption: MicroRNAs (miRs) that regulate the apoptotic signaling pathways. The yellow box indicates the components of the extrinsic apoptotic signaling pathway. When a death ligand binds to a death receptor (DR), an exogenous pathway is initiated. The light green box indicates the components of the intrinsic pathway. Activation of the intrinsic pathway or mitochondrial pathway releases cytochrome c into the cytoplasm. TRAIL, tumor necrosis factor (TNF)-related apoptosis-inducing ligand; FasL, Fas ligand; TNFR, TNF receptor 1; FADD, Fas-associated death domain protein; c-FLIP, cellular FLICE (FADD-like IL-1β-converting enzyme)-inhibitory protein; Bid, BH3 interacting-domain death agonist; tBid, truncated Bid; Smac, second mitochondria-derived activator of caspases, also referred to as DIABLO; Bak, Bcl-2 homologous antagonist killer; Bax, Bcl-2-like protein 4; Bcl-2, B-cell lymphoma 2; Bcl-xL, B-cell lymphoma-extra large; XIAP, X-linked inhibitor of apoptosis; Apaf1, apoptotic protease activating factor 1.
